GcvA regulon
Serratia proteamaculans 568, RegPrecise 3

Biological process: Glycine metabolism
Effector: Glycine
Regulator family: LysR
Regulator locus tag: Spro_3805
Regulog: GcvA - Enterobacteriales
Regulator type: Transcription factor
Regulation mode: dual
Size: 4 genes in 2 operons
Method: comparative genomics reconstruction; positions are relative to the first gene's start codon

Regulated operons:
- gcvT-gcvH-gcvP. Site: ATTAGTTTTTCTAAT at -396 (score 4.9). Genes: gcvT (Spro_3916): Aminomethyltransferase (glycine cleavage system T protein) (EC 2.1.2.10); gcvH (Spro_3915): Glycine cleavage system H protein; gcvP (Spro_3914): Glycine dehydrogenase [decarboxylating] (glycine cleavage system P protein) (EC 1.4.4.2).
- gcvA. Site: ATTAAAAAAACTAAT at -116 (score 5.5). Genes: gcvA (Spro_3805): Glycine cleavage system transcriptional activator GcvA.
